HMGCS2: pathway-derived functional interactions
Reactome functional interaction network. Organism: Homo sapiens.

- HMGCS2 is acted on by [expression control] PPARA.
- HMGCS2 is functionally linked, without direction, to [same complex, shared input] LONP1.